Organism: Chlorobium luteolum (strain DSM 273 / BCRC 81028 / 2530) (Pelodictyon luteolum)

Sub-pathway: malonyl-CoA from acetyl-CoA
Step 1 of 1: Acetyl-coenzyme A carboxylase carboxyl transferase subunit alpha, gene accA (Plut_1956), UniProt Q3B1I3, EC 2.1.3.15
  N(6)-carboxybiotinyl-L-lysyl-[protein] + acetyl-CoA = N(6)-biotinyl-L-lysyl-[protein] + malonyl-CoA [RHEA:54728]
  Location: Cytoplasm
  Evidence for the pathway: by sequence model
Step 1 of 1: Acetyl-coenzyme A carboxylase carboxyl transferase subunit beta, gene accD (Plut_0363), UniProt Q3B5Y0, EC 2.1.3.15
  N(6)-carboxybiotinyl-L-lysyl-[protein] + acetyl-CoA = N(6)-biotinyl-L-lysyl-[protein] + malonyl-CoA [RHEA:54728]
  Cofactors: Zn(2+)
  Location: Cytoplasm
  Evidence for the pathway: by sequence model

Pathway: malonyl-CoA biosynthesis (lipid metabolism) in Chlorobium luteolum (strain DSM 273 / BCRC 81028 / 2530) (Pelodictyon luteolum).
